Pathway figure: Integrative Analyses Reveal the Physiological and Molecular Role of Prohexadione Calcium in Regulating Salt Tolerance in Rice
Paper: Integrative Analyses Reveal the Physiological and Molecular Role of Prohexadione Calcium in Regulating Salt Tolerance in Rice. Rui Deng, et al. Int J Mol Sci. 2024 Aug;25(16). PMC11354818, F13

Caption: Transcriptional, metabolomic co-enrichment of the phenylpropane biosynthetic pathway
